MICROBE SENSING, POSITIVE FEEDBACK LOOPS, AND THE PATHOGENESIS OF INFLAMMATORY DISEASES
MICROBE SENSING, POSITIVE FEEDBACK LOOPS, AND THE PATHOGENESIS OF INFLAMMATORY DISEASES. Bruce Beutler. Immunol Rev. ;227(1):248-263. PMC2713013, Fig. 7

(A) The IL-1 signaling loop is initiated by microbial stimulation of TLRs, which through canonical TLR signaling via IRAK1, IRAK4, TRAF6, IKK complex, and NF-κB activation, leads to IL-1β production. IL-1β activates its own receptor, which also signals via the same TLR pathway components to produce IL-1β. Through an unknown mechanism, impaired SHP1 function in Ptpn6spin cells results in a failure to downregulate IL-1 signaling, which continues to stimulate its own production. This uninhibited IL-1 signaling loop (B) ultimately causes chronic inflammation and autoimmunity in Ptpn6spin mice. Derivation into a germfree environment and inactivating mutations in MyD88, IRAK4, and IL-1R suppress disease in Ptpn6spin mutants.

Text mining of the figure suggests these Homo sapiens genes: MYD88, IRAK4, IRAK1, TRAF6, IL1B
